Mammalian Cell Cycle 2006 (SBML model, repository sybila/biodivine-boolean-models)

Publication: PMID 16873462

Motivation: To understand the behaviour of complex biological regulatory networks, a proper integration of molecular data into a full-fledge formal dynamical model is ultimately required. As most available data on regulatory interactions are qualitative, logical modelling offers an interesting framework to delineate the main dynamical properties of the underlying networks. Results: Transposing a generic model of the core network controlling the mammalian cell cycle into the logical framework, we compare different strategies to explore its dynamical properties. In particular, we assess the respective advantages and limits of synchronous versus asynchronous updating assumptions to delineate the asymptotical behaviour of regulatory networks. Furthermore, we propose several intermediate strategies to optimize the computation of asymptotical properties depending on available knowledge. Availability: The mammalian cell cycle model is available in a dedicated XML format (GINML) on our website, along with our logical simulation software GINsim (http://gin.univ-mrs.fr/GINsim). Higher resolution state transitions graphs are also found on this web site (Model Repository page).

Compartments: cytosol

Species
- CycB: symbol S_1; initial 0; levels 0-1
- CycE: symbol S_2; initial 0; levels 0-1. cdk2/Cyclin E (in mammals)
- E2F: symbol S_3; initial 0; levels 0-1
- Cdc20: symbol S_4; initial 0; levels 0-1. APC/C activator protein CDC20 (Saccharomyces cerevisiae)
- CycD: symbol S_5; initial 0; levels 0-1. CycD here stands for the whole cdk4/6-Cyclin D complex.
- Rb: symbol S_6; initial 0; levels 0-1. Retinoblastoma 1 UniProt ID: P06400 Gene Name: RB1 Gene ID: 5925
- CycA: symbol S_7; initial 0; levels 0-1. cdk2/Cyclin A
- Cdh1: symbol S_8; initial 0; levels 0-1. PC/C activator protein CDH1 (Saccharomyces cerevisiae) UniProt ID: P53197
- p27: symbol S_9; initial 0; levels 0-1. cyclin-dependent kinase inhibitor 2B (CDKN2B) UniProt Accession ID: P42772 cyclin-dependent kinase inhibitor 1A (CDKN1A) UniProt Accession ID: Q6FI05 cyclin-dependent kinase inhibitor 1B (CDKN1B) UniProt
- UbcH10: symbol S_10; initial 0; levels 0-1. E2 ubiquitin conjugating enzyme UbcH10

Logical rules
- CycB: level 1 if not (S_4 = 1 or S_8 = 1); otherwise 0
   inputs: Cdh1 (inhibits), Cdc20 (inhibits)
   CycB is active in absence of its negative regulators: Cdc20 and Cdh1 [1].
- CycE: level 1 if S_3 = 1 and not (S_6 = 1); otherwise 0
   inputs: E2F (activates), Rb (inhibits)
   CycE is activated by E2F and not Rb [1].
- E2F: level 1 if S_9 = 1 and not (S_1 = 1 or S_6 = 1) or not (S_9 = 1 or S_6 = 1 or S_1 = 1 or S_7 = 1); otherwise 0
   inputs: p27 (activates), Rb (inhibits), CycB (inhibits), CycA (inhibits)
   Rb, CycA and CycB are all negative regulators. p27 is a positive regulator and is dominant over CycA [1].
- Cdc20: level 1 if S_1 = 1; otherwise 0
   inputs: CycB (activates)
   CycB activates Cdc20
- CycD: level 1 if S_5 = 1; otherwise 0
   inputs: CycD (activates)
   CycD activates itself and is in a constant "on" state in this model [1].
- Rb: level 1 if S_9 = 1 and not (S_5 = 1 or S_1 = 1) or not (S_2 = 1 or S_9 = 1 or S_1 = 1 or S_5 = 1 or S_7 = 1); otherwise 0
   inputs: CycE (inhibits), p27 (activates), CycB (inhibits), CycD (inhibits), CycA (inhibits)
   Rb can be activated by two system conditions: when none of the cyclin's (A, B, D & E) are active, or when p27 is active and not cyclin D or cyclin B. Cyclin D and cyclin B are dominant negative regulators over the positive regulator of p27 [1].
- CycA: level 1 if S_7 = 1 and not (S_8 = 1 and S_10 = 1 or S_4 = 1 or S_6 = 1) or S_3 = 1 and not (S_8 = 1 and S_10 = 1 or S_4 = 1 or S_6 = 1); otherwise 0
   inputs: UbcH10 (activates), E2F (activates), Cdh1 (inhibits), Rb (inhibits), CycA (activates), Cdc20 (inhibits)
   CycA is activated by itself, CycA, or E2F in the absence of its negative inhibitors. CycA's negative inhibitors are dominant over all positive regulators and are Cdc20, Rb, and a complex formed by Cdh1 and Ubc [1].
- Cdh1: level 1 if S_4 = 1 or S_9 = 1 and not (S_1 = 1) or not (S_9 = 1 or S_1 = 1 or S_7 = 1 or S_4 = 1); otherwise 0
   inputs: p27 (activates), CycB (inhibits), CycA (inhibits), Cdc20 (activates)
   The activity of Cdh1 requires the absence of CycB and CycA, which inhibit it by phosphorylation (Harper et al., 2002); Cdc20 further activates Cdh1. (Novak and Tyson,
- p27: level 1 if S_9 = 1 and not (S_5 = 1 or S_7 = 1 and S_2 = 1 or S_1 = 1) or not (S_2 = 1 or S_9 = 1 or S_1 = 1 or S_5 = 1 or S_7 = 1); otherwise 0
   inputs: CycE (activates), p27 (activates), CycB (inhibits), CycD (inhibits), CycA (inhibits)
   p27 is active in the absence of the cyclins; when p27 is already present, it blocks the action of CycE or CycA (but not both of them) by sequestration (Coqueret, 2003).
- UbcH10: level 1 if S_10 = 1 and (S_8 = 1 and (S_1 = 1 or S_4 = 1 or S_7 = 1) or not (S_8 = 1)) or S_7 = 1 and not (S_8 = 1) or S_4 = 1 and not (S_8 = 1) or S_1 = 1 and not (S_8 = 1) or not (S_10 = 1 or S_8 = 1 or S_1 = 1 or S_4 = 1 or S_7 = 1); otherwise 0
   inputs: UbcH10 (activates), Cdh1 (dual effect), CycB (activates), Cdc20 (activates), CycA (activates)
   Ubc has one negative regulator: Cdh1. This negative regulator can be overcome if Ubc is already active and one of its substrates, either Cdc20, CycA or CycB are active [1].